SynGO synapse annotation of Eif5b
Organism: Mus musculus
Type: Gene Ontology causal activity model
Rationale: The protein co-purifies with post-synaptic densities in a purification scheme starting from juvenile mouse hippocampus, and is identified by mass spectrometry. - The protein is listed in Sup.Table S12 tab "other fractions". 19/09/2018 Pim - Protein mentioned on row 2932 of Suppl.Table.12. Experimental description: "juvenile mouse hippocampus"
Gene products: Eif5b

Annotated activities:
1. activity of Eif5b [cell fractionation, mass spectrometry: PMID 25211037]
   occurs in: synapse (part of hippocampal formation) [PMID 25211037]